Organism: Homo sapiens

Complexes listed under this subunit:
- POLR2D x4, [this subunit] x4 [PDB; PDB:2c35]
- HT_DM_Cluster248: KRAS, RRAS, RRAS2, [this subunit] [Compleat; PMID 22036573]

Subunit: POLR2G